Organism: Mus musculus
Source: miRTarBase
Content: experimentally tested microRNA to target interactions; genes are those of the organism named

Weak evidence from HITS-CLIP聽, PMID 24038734 (2):
Cd59a, Rab1a

microRNA: hsa-miR-3688-3p
